Enzyme: RIPK3 (receptor interacting serine/threonine kinase 3)
Species: Homo sapiens
Database: iPTMnet

Substrates (phosphorylation sites) (2):
- MLKL (mixed lineage kinase domain like pseudokinase): S358 (UniProt); T357 (UniProt); PMID 22265413
- RIPK3 (receptor interacting serine/threonine kinase 3): S199 (UniProt); S227 (UniProt); PMID 11734559, 22265413
